MNXR140037: cytochrome-c oxidase

Reaction: 4 PMF [side 1] + 4 H(+) [side 2] + 4 a reduced c-type cytochrome [side 2] + O2 [side 1] = 4 PMF [side 2] + 4 an oxidized c-type cytochrome [side 2] + 2 H2O [side 1]
Mass and charge balanced. Transport between compartments.
Compounds:
- PMF (MNXM01; mnx:PMF), H, charge 1, SMILES [H+]
- H(+) (MNXM1; mnx:PROTON), H, charge 1, SMILES [H+]
- a reduced c-type cytochrome (MNXM731959; metacycM:Cytochromes-C-Reduced), C34H32FeN4O4S2*2, charge -2, SMILES [*]SC(C)C1=C(C)C2=CC3=C(C(C)S[*])C(C)=C4C=C5C(C)=C(CCC(=O)[O-])C6=[N+]5[Fe-2]5(N7C(=CC1=[N+]25)C(C)=C(CCC(=O)[O-])C7=C6)N43
- O2 (MNXM735438; chebi:15379), O2, charge 0, SMILES O=O
- an oxidized c-type cytochrome (MNXM230; metacycM:Cytochromes-C-Oxidized), C34H32FeN4O4S2*2, charge -1, SMILES [*]SC(C)C1=C(C)C2=CC3=C(C(C)S[*])C(C)=C4C=C5C(C)=C(CCC(=O)[O-])C6=[N+]5[Fe-]5(N7C(=CC1=[N+]25)C(C)=C(CCC(=O)[O-])C7=C6)N43
- H2O (WATER; mnx:WATER), H2O, charge 0, SMILES [H]O[H]
EC numbers: 7.1.1.9 (cytochrome-c oxidase)

The same reaction in each source database:
- MetaCyc CYTOCHROME-C-OXIDASE-RXN: 8 H+ [inside] + dioxygen [inside] + 4 a reduced c-type cytochrome [outside] => 4 H+ [outside] + 2 H2O [inside] + 4 an oxidized c-type cytochrome [outside]
